# N8,N'8-Citryl-bis(spermidine)
KEGG compound C22004

Properties:
Formula: C20H42N6O5
Exact mass: 446.3217
Mol weight: 446.59

Reactions:
N-Citryl-spermidine + Spermidine + ATP <=> N8,N'8-Citryl-bis(spermidine) + AMP + Diphosphate (R12598, EC 6.3.2.-)
N8,N'8-Citryl-bis(spermidine) + 3,4-Dihydroxybenzoyl-[aryl-carrier protein] <=> N1-(3,4-Dihydroxybenzoyl)-N8,N'8-citryl-bis(spermidine) + Aryl-carrier protein (R12600)

Pathways:
Biosynthesis of various siderophores (map00975)
Metabolic pathways (map01100)
Biosynthesis of secondary metabolites (map01110)

Modules:
Petrobactin biosynthesis, spermidine => petrobactin (M01060)

Cross-references:
PubChem: 405226296
